Regulator: EIF4E (eukaryotic translation initiation factor 4E)
Species: Homo sapiens
Database: CollecTRI2
Regulator class: candidate transcription cofactor
Content: signed links from curated resources and from text mining of abstracts (ExTRI2); counts in brackets are statements of an increase or a decrease

Activated targets (67):
- DDIT3 (DNA damage inducible transcript 3): ExTRI2 (2 up, 0 down); PMID 19934253, 24874742
- CCND1 (cyclin D1): ExTRI2 (39 up, 1 down); PMID 7673150, 8577715, 12186496, 15846092, 8246956, 11500381, 31413586, 26929650 and 27 more
- BCL2L1 (BCL2 like 1): ExTRI2 (3 up, 0 down); PMID 14990584, 18644990, 8887686
- NBN (nibrin): ExTRI2; PMID 30478448, 18706892
- CDC42 (cell division cycle 42): ExTRI2; PMID 22407942
- MCL1 (MCL1 apoptosis regulator, BCL2 family member): ExTRI2 (5 up, 1 down); PMID 30478448, 37948336, 18055695, 28164761, 25826077, 19620286, 25197055, 31200288 and 3 more
- TP53 (tumor protein p53): ExTRI2 (7 up, 4 down); PMID 30591552, 20473326, 33664057, 35574389, 36940176, 21764855
- SOX2 (SRY-box transcription factor 2): ExTRI2; PMID 26945967
- EIF6 (eukaryotic translation initiation factor 6): ExTRI2; PMID 37865179
- WDR33 (WD repeat domain 33): ExTRI2; PMID 31042468
- CFLAR (CASP8 and FADD like apoptosis regulator): ExTRI2; PMID 20360945
- COX5B (cytochrome c oxidase subunit 5B): ExTRI2; PMID 22917272
- CD274 (CD274 molecule): ExTRI2; PMID 33690225
- RHOA (ras homolog family member A): ExTRI2 (2 up, 0 down); PMID 20655307, 22407942
- SNAI1 (snail family transcriptional repressor 1): ExTRI2 (3 up, 0 down); PMID 31512056, 28164761
- NOS2 (nitric oxide synthase 2): ExTRI2 (2 up, 0 down); PMID 23471078
- DLG4 (discs large MAGUK scaffold protein 4): ExTRI2; PMID 31005955, 37305050
- RANBP1 (RAN binding protein 1): ExTRI2; PMID 22902403
- MMP2 (matrix metallopeptidase 2): ExTRI2 (6 up, 0 down); PMID 27907907, 37217473, 26929650, 25562667
- CDK2 (cyclin dependent kinase 2): ExTRI2; PMID 28790888
- VEGFC (vascular endothelial growth factor C): ExTRI2 (2 up, 0 down); PMID 27907907, 29942157
- SREBF1 (sterol regulatory element binding transcription factor 1): ExTRI2; PMID 20876744
- HSPB1 (heat shock protein family B (small) member 1): ExTRI2; PMID 20101233
- CPSF4 (cleavage and polyadenylation specific factor 4): ExTRI2; PMID 31042468
- RNMT (RNA guanine-7 methyltransferase): ExTRI2; PMID 35026230
- TNF (tumor necrosis factor): ExTRI2 (2 up, 1 down); PMID 16431125, 29941989, 28087669, 18081851
- SMAD2 (SMAD family member 2): ExTRI2; PMID 28164761
- BCL2 (BCL2 apoptosis regulator): ExTRI2 (8 up, 1 down); PMID 30478448, 18644990, 25562667, 31684984, 28119490, 17786246, 19383915, 22614784 and 4 more
- WEE1 (WEE1 G2 checkpoint kinase): ExTRI2; PMID 33564073
- SYMPK (symplekin scaffold protein): ExTRI2; PMID 31042468
- MMP3 (matrix metallopeptidase 3): ExTRI2 (2 up, 0 down); PMID 28164761, 31894279
- DDX19B (DEAD-box helicase 19B): ExTRI2; PMID 22902403
- FGF2 (fibroblast growth factor 2): ExTRI2 (6 up, 1 down); PMID 12838026, 10852506, 18327707, 15354786, 9285563, 21626505, 21921943
- CPSF3 (cleavage and polyadenylation specific factor 3): ExTRI2; PMID 31042468
- AKT1 (AKT serine/threonine kinase 1): ExTRI2 (2 up, 0 down); PMID 18391071, 18706892
- PRRT2 (proline rich transmembrane protein 2): ExTRI2 (2 up, 0 down); PMID 11771728
- MET (MET proto-oncogene, receptor tyrosine kinase): ExTRI2; PMID 22236867
- ELAVL1 (ELAV like RNA binding protein 1): ExTRI2; PMID 19114552
- FOXM1 (forkhead box M1): ExTRI2; PMID 33564073
- CPSF1 (cleavage and polyadenylation specific factor 1): ExTRI2; PMID 31042468
- DLAT (dihydrolipoamide S-acetyltransferase): ExTRI2; PMID 35869499
- IL1B (interleukin 1 beta): ExTRI2; PMID 27694988
- PIM1 (Pim-1 proto-oncogene, serine/threonine kinase): ExTRI2 (2 up, 1 down); PMID 25342548, 9419425
- MDM2 (MDM2 proto-oncogene): ExTRI2 (2 up, 0 down); PMID 19560264, 21080085
- CTNNB1 (catenin beta 1): ExTRI2 (4 up, 0 down); PMID 28864377, 28164761, 31327462, 26944016
- SMAD5 (SMAD family member 5): ExTRI2; PMID 27501049
- SCD (stearoyl-CoA desaturase): ExTRI2; PMID 20876744
- PML (PML nuclear body scaffold): ExTRI2; PMID 22359342
- VEGFA (vascular endothelial growth factor A): ExTRI2 (8 up, 1 down); PMID 15846092, 10852506, 27826040, 26929650, 20547975, 18327707, 21626505, 28164761 and 4 more
- CPSF2 (cleavage and polyadenylation specific factor 2): ExTRI2; PMID 31042468
- FIP1L1 (factor interacting with PAPOLA and CPSF1): ExTRI2; PMID 31042468
- ESR1 (estrogen receptor 1): ExTRI2; PMID 27501049
- CRBN (cereblon): ExTRI2; PMID 30741931
- IL2 (interleukin 2): ExTRI2; PMID 7905499
- NFKBIA (NFKB inhibitor alpha): ExTRI2; PMID 29941989
- IL33 (interleukin 33): ExTRI2; PMID 33975880
- MYC (MYC proto-oncogene, bHLH transcription factor): ExTRI2 (8 up, 2 down); PMID 30478448, 27501049, 33328217, 19114552, 21626505, 25562667, 32383752, 31684984 and 9 more
- GLE1 (GLE1 RNA export mediator): ExTRI2; PMID 22902403
- EIF4G1 (eukaryotic translation initiation factor 4 gamma 1): ExTRI2 (3 up, 0 down); PMID 32971126, 21498638, 16281055, 37609226
- ODC1 (ornithine decarboxylase 1): ExTRI2 (5 up, 1 down); PMID 8577715, 21626505, 21921943, 8162572, 32981220, 17510413, 10206976, 8764119
- CCNE1 (cyclin E1): ExTRI2; PMID 31432159
- MMP9 (matrix metallopeptidase 9): ExTRI2 (6 up, 0 down); PMID 26929650, 28661037, 16696311, 31894279, 25608710
- TWIST1 (twist family bHLH transcription factor 1): ExTRI2 (3 up, 0 down); PMID 33340431, 28661037
- EIF4A2 (eukaryotic translation initiation factor 4A2): ExTRI2 (2 up, 0 down); PMID 23901100
- SLC7A5 (solute carrier family 7 member 5): ExTRI2; PMID 29198077
- HIF1A (hypoxia inducible factor 1 subunit alpha): ExTRI2 (8 up, 0 down); PMID 32626528, 33708138, 36606200, 24931163, 20360945, 34917504, 27501049, 30103001 and 4 more
- RAC1 (Rac family small GTPase 1): ExTRI2; PMID 22407942

Repressed targets (26):
- ALDH1B1 (aldehyde dehydrogenase 1 family member B1): ExTRI2 (0 up, 2 down); PMID 36274088
- BAX (BCL2 associated X, apoptosis regulator): ExTRI2; PMID 20652449
- BBC3 (BCL2 binding component 3): ExTRI2; PMID 19560264
- BECN1 (beclin 1): ExTRI2; PMID 34917504, 31607311
- BIRC2 (baculoviral IAP repeat containing 2): ExTRI2; PMID 18327707
- BIRC3 (baculoviral IAP repeat containing 3): ExTRI2; PMID 18327707
- CASP3 (caspase 3): ExTRI2; PMID 25562667
- CDH1 (cadherin 1): ExTRI2 (0 up, 5 down); PMID 27907907, 31512056, 25562667
- CDKN1B (cyclin dependent kinase inhibitor 1B): ExTRI2; PMID 31432159
- COL11A2 (collagen type XI alpha 2 chain): ExTRI2; PMID 25562667
- COX4I1 (cytochrome c oxidase subunit 4I1): ExTRI2; PMID 34654440
- DCTN6 (dynactin subunit 6): ExTRI2; PMID 20170512
- EIF4E3 (eukaryotic translation initiation factor 4E family member 3): ExTRI2; PMID 25403230
- EIF4EBP1 (eukaryotic translation initiation factor 4E binding protein 1): ExTRI2 (1 up, 2 down); PMID 18644990, 31200288, 22578813, 16481474, 30552925
- HPSE (heparanase): ExTRI2 (2 up, 2 down); PMID 12918105, 14690557, 12865212, 14558943
- MAP1LC3A (microtubule associated protein 1 light chain 3 alpha): ExTRI2; PMID 34917504, 24874742
- MIR141 (microRNA 141): ExTRI2; PMID 26609108
- MIR200C (microRNA 200c): ExTRI2; PMID 26609108
- MKNK2 (MAPK interacting serine/threonine kinase 2): ExTRI2; PMID 32170339
- NPPB (natriuretic peptide B): ExTRI2; PMID 34654440
- NTSR1 (neurotensin receptor 1): ExTRI2; PMID 18056468
- RANBP2 (RAN binding protein 2): ExTRI2 (0 up, 2 down); PMID 22902403
- RRAS (RAS related): ExTRI2 (3 up, 1 down); PMID 7787881
- TNFRSF10B (TNF receptor superfamily member 10b): ExTRI2 (1 up, 1 down); PMID 25867072, 20360945
- TXNIP (thioredoxin interacting protein): ExTRI2; PMID 23454121
- ZEB1 (zinc finger E-box binding homeobox 1): ExTRI2; PMID 26609108

Targets with no sign in the literature, given a positive sign by the database's default rules (28):
- AK1 (adenylate kinase 1): ExTRI2; PMID 25145583
- AMD1 (adenosylmethionine decarboxylase 1): ExTRI2; PMID 8162572
- ANGEL1 (angel homolog 1): ExTRI2; PMID 23814182
- BCL6 (BCL6 transcription repressor): ExTRI2; PMID 28811467
- BIRC5 (baculoviral IAP repeat containing 5): ExTRI2; PMID 30478448
- CCR5 (C-C motif chemokine receptor 5): ExTRI2; PMID 36262047
- DBN1 (drebrin 1): ExTRI2; PMID 37305050
- EIF4ENIF1 (eukaryotic translation initiation factor 4E nuclear import factor 1): ExTRI2; PMID 25923732
- ENTPD5 (ectonucleoside triphosphate diphosphohydrolase 5): ExTRI2; PMID 25145583
- FOS (Fos proto-oncogene, AP-1 transcription factor subunit): ExTRI2; PMID 25728681
- FOXO1 (forkhead box O1): ExTRI2; PMID 29158051
- FOXP3 (forkhead box P3): ExTRI2; PMID 23658533
- HSPA4 (heat shock protein family A (Hsp70) member 4): ExTRI2; PMID 26603836
- IFNG (interferon gamma): ExTRI2; PMID 28611474
- IL17A (interleukin 17A): ExTRI2; PMID 21791428
- INS (insulin): ExTRI2; PMID 33115825, 33109604
- JUN (Jun proto-oncogene, AP-1 transcription factor subunit): ExTRI2; PMID 25728681, 27462815, 16940435
- KLK3 (kallikrein related peptidase 3): ExTRI2; PMID 29323792
- MAP1LC3B (microtubule associated protein 1 light chain 3 beta): ExTRI2; PMID 24874742
- MS4A1 (membrane spanning 4-domains A1): ExTRI2; PMID 31949552
- MTHFD1L (methylenetetrahydrofolate dehydrogenase (NADP+ dependent) 1 like): ExTRI2; PMID 31867267
- MTOR (mechanistic target of rapamycin kinase): ExTRI2; PMID 24239466
- OAT (ornithine aminotransferase): ExTRI2; PMID 1909329
- P2RY12 (purinergic receptor P2Y12): ExTRI2; PMID 36262047
- RRAGA (Ras related GTP binding A): ExTRI2; PMID 30459229
- STEAP1 (STEAP family member 1): ExTRI2; PMID 31949502
- SYP (synaptophysin): ExTRI2; PMID 37305050
- TNRC6A (trinucleotide repeat containing adaptor 6A): ExTRI2; PMID 27354062
